Automatic matches of the figure's words to Homo sapiens gene names (unchecked): ATF4, FGF19, FGFR4, GSK3B, STAT3

Caption: Drug resistance mechanism induced by FGF19/FGFR4. Novel activators act on FGF19/FGFR4, which then activates GSK3β/β-catenin with the STAT3 pathway and confers drug resistance to cells.
Paper: Novel Regulatory Factors and Small-Molecule Inhibitors of FGFR4 in Cancer. Yanan Liu, et al. Front Pharmacol. 2021;12:633453. PMC8107720, F5
Pathway figure: Novel Regulatory Factors and Small-Molecule Inhibitors of FGFR4 in Cancer
